iHN637: Cysteine and Methionine Metabolism
Organism: Clostridium ljungdahlii DSM 13528
14 reactions and 12 genes.

1. S-adenosylhomocysteine nucleosidase (AHCYSNS), EC 3.2.2.9
   S-Adenosyl-L-homocysteine + H2O => Adenine + S-Ribosyl-L-homocysteine  (cytosol)
   Genes: CLJU_RS05255

2. L-cysteine sulfinic acid desulfurase (CYSSADS), EC 4.1.1.12, 4.4.1.1
   3-Sulfino-L-alanine + 2 H+ => L-Alanine + Sulfur dioxide  (cytosol)
   Genes: CLJU_RS16400

3. Homoserine O-succinyltransferase (HSST), EC 2.3.1.46
   L-Homoserine + Succinyl-CoA => CoA + O-Succinyl-L-homoserine  (cytosol)
   Genes: CLJU_RS11970

4. O-succinylhomoserine lyase (H2S) (SHSL2r), EC 2.5.1.48, 2.5.1.-
   Hydrogen sulfide + O-Succinyl-L-homoserine <=> H+ + L-Homocysteine + Succinate  (cytosol)
   Genes: CLJU_RS03265

5. Cystathionine beta synthase (CYSTS), EC 4.2.1.22
   L-Homocysteine + L-Serine => L-Cystathionine + H2O  (cytosol)
   Genes: CLJU_RS11990

6. Cystathionine b-lyase (CYSTL), EC 4.4.1.8
   L-Cystathionine + H2O => L-Homocysteine + Ammonium + Pyruvate  (cytosol)
   Genes: CLJU_RS13635

7. Methionine synthase (METS), EC 2.1.1.13
   5-Methyltetrahydrofolate + L-Homocysteine => H+ + L-Methionine + 5,6,7,8-Tetrahydrofolate  (cytosol)
   Genes: CLJU_RS03270

8. Methionine adenosyltransferase (METAT), EC 2.5.1.6
   ATP + H2O + L-Methionine => S-Adenosyl-L-methionine + Phosphate + Diphosphate  (cytosol)
   Genes: CLJU_RS11580 or CLJU_RS01260

9. Cystathionine g lyase (CYSTGL), EC 4.4.1.1
   L-Cystathionine + H2O => 2-Oxobutanoate + L-Cysteine + Ammonium  (cytosol)
   Genes: CLJU_RS11995

10. Cysteine Desulfhydrase (CYSDS), EC 4.4.1.28, 4.4.1.8, 4.4.1.1
   L-Cysteine + H2O => Hydrogen sulfide + Ammonium + Pyruvate  (cytosol)
   Genes: CLJU_RS11995

11. O acetylhomoserine  thiol  lyase (AHSERL2), EC 2.5.1.49
   O Acetyl L homoserine + Hydrogen sulfide => Acetate + H+ + L-Homocysteine  (cytosol)
   Genes: CLJU_RS03265

12. Cysteine synthase (CYSS), EC 2.5.1.47, 2.5.1.65
   O-Acetyl-L-serine + Hydrogen sulfide => Acetate + L-Cysteine + H+  (cytosol)
   Genes: CLJU_RS11990 or CLJU_RS19355

13. Methylthioadenosine nucleosidase (MTAN), EC 3.2.2.9, 3.2.2.16
   5-Methylthioadenosine + H2O => 5-Methylthio-D-ribose + Adenine  (cytosol)
   Genes: CLJU_RS05255

14. Serine O-acetyltransferase (SERAT), EC 2.3.1.30
   Acetyl-CoA + L-Serine <=> O-Acetyl-L-serine + CoA  (cytosol)
   Genes: CLJU_RS19350

Genes: CLJU_RS05255, CLJU_RS03265, CLJU_RS16400, CLJU_RS11995, CLJU_RS13635, CLJU_RS11990, CLJU_RS19355, CLJU_RS11970, CLJU_RS03270, CLJU_RS11580, CLJU_RS01260, CLJU_RS19350